Text mining of the figure suggests these Homo sapiens genes: FADS2, GLA, FADS1

Caption: ω-3 and ω-6 polyunsaturated fatty acid synthesis pathway. Dietary intakes and fatty acid desaturases (FADS1 and FADS2) are shown in context of the fatty acids that they directly affect.
Paper: Selection in Europeans on Fatty Acid Desaturases Associated with Dietary Changes. Matthew T. Buckley, et al. Mol Biol Evol. 2017 Jun;34(6):1307-1318. PMC5435082, F1
Pathway figure: Selection in Europeans on Fatty Acid Desaturases Associated with Dietary Changes
